Ortholog: serine O-acetyltransferase
KEGG ortholog K23304
Symbol: cysE
EC: 2.3.1.30

## Reactions catalysed
  L-Serine + Acetyl-CoA <=> O-Acetyl-L-serine + CoA (R00586)

## Pathways
  Cysteine and methionine metabolism (map00270)
  Sulfur metabolism (map00920)
  Metabolic pathways (map01100)
  Biosynthesis of secondary metabolites (map01110)
  Microbial metabolism in diverse environments (map01120)
  Carbon metabolism (map01200)
  Biosynthesis of amino acids (map01230)

## Modules
  Cysteine biosynthesis, serine => cysteine (M00021)

## Functional classification
  Enzymes > 2. Transferases > 2.3  Acyltransferases > 2.3.1  Transferring groups other than aminoacyl groups > 2.3.1.30  serine O-acetyltransferase

## Cross-references
  COG: COG1897
  GO: 0009001

## References
  Bogicevic B et al. Cysteine biosynthesis in Lactobacillus casei: identification and characterization of a serine acetyltransferase. FEMS Microbiol Lett 363:fnw012 (2016) doi:10.1093/femsle/fnw012
